Koduru2022 - Lactococcus lactis subsp. cremoris NZ9000 (BioModels MODEL2210190009): Valine, leucine and isoleucine degradation
Organism: Lactococcus cremoris subsp. cremoris NZ9000
11 reactions and 10 genes.

1. 3 methyl 2 oxopentanoate decarboxylase (3MOPDC), EC 4.1.1.72
   S 3 Methyl 2 oxopentanoate + H -> 2_Methylbutanal + CO2  (cytoplasm)
   Genes: COBRAProtein4

2. (3S)-3-methyl-2-oxobutanoate carboxy-lyase (3MOBDC), EC 4.1.1.72
   3 Methyl 2 oxobutanoate + H -> CO2 + Isobutyraldehyde  (cytoplasm)
   Genes: COBRAProtein4

3. alcohol dehydrogenase (Isobutanol) (ALCDIB), EC 1.1.1.1
   Isobutyric acid + NAD+ <-> H + Isobutyraldehyde + Nicotinamide adenine dinucleotide reduced  (cytoplasm)
   Genes: COBRAProtein71 or COBRAProtein7

4. 3 hydroxyisobutyrate dehydrogenase (HIBD), EC 1.1.1.31
   3 Hydroxy 2 methylpropanoate + NAD+ -> 2 Methyl 3 oxopropanoate + H + Nicotinamide adenine dinucleotide reduced  (cytoplasm)
   Genes: COBRAProtein312

5. (R)-2-Methylmalate hydro-lyase (2-methylmaleate-forming) (MMDH1), EC 4.2.1.35
   (R)-2-Methylmalate -> 2-methylmaleate + H2O  (cytoplasm)
   Genes: COBRAProtein335 and COBRAProtein336

6. (R)-2-Methylmalate hydro-lyase (2-methylmaleate-forming) (MMDH2), EC 4.2.1.35
   2-methylmaleate + H2O <-> D-erythro-3-Methylmalate  (cytoplasm)
   Genes: COBRAProtein335 and COBRAProtein336

7. 3 isopropylmalate dehydratase (IPPMIa), EC 4.2.1.33
   3 Carboxy 2 hydroxy 4 methylpentanoate <-> 2_Isopropylmaleate + H2O  (cytoplasm)
   Genes: COBRAProtein335 and COBRAProtein336

8. 2 oxoisovalerate dehydrogenase acylating 4 methyl 2 oxopentaoate (OIVD1), EC 1.2.1.25
   4 Methyl 2 oxopentanoate + Coenzyme_A + NAD+ -> CO2 + Isovaleryl_CoA + Nicotinamide adenine dinucleotide reduced  (cytoplasm)
   Genes: COBRAProtein409 and COBRAProtein406 and COBRAProtein408 and COBRAProtein407

9. 2 oxoisovalerate dehydrogenase acylating 3 methyl 2 oxobutanoate (OIVD2), EC 1.2.1.25
   3 Methyl 2 oxobutanoate + Coenzyme_A + NAD+ -> CO2 + Isobutyryl_CoA + Nicotinamide adenine dinucleotide reduced  (cytoplasm)
   Genes: COBRAProtein409 and COBRAProtein406 and COBRAProtein408 and COBRAProtein407

10. 2 oxoisovalerate dehydrogenase acylating 3 methyl 2 oxopentanoate (OIVD3), EC 1.2.1.25
   S 3 Methyl 2 oxopentanoate + Coenzyme_A + NAD+ -> 2 Methylbutanoyl CoA + CO2 + Nicotinamide adenine dinucleotide reduced  (cytoplasm)
   Genes: COBRAProtein409 and COBRAProtein406 and COBRAProtein408 and COBRAProtein407

11. 3-hydroxyisobutyrate dehydrogenase (HIBDkt), EC 1.1.1.31
   3-Hydroxyisobutyrate + NAD+ -> H + (S)-Methylmalonate semialdehyde + Nicotinamide adenine dinucleotide reduced  (cytoplasm)
   Genes: COBRAProtein312